L-valine degradation in Mycobacterium tuberculosis (strain CDC 1551 / Oshkosh)

Class: Amino-acid degradation

Member: Probable 3-hydroxyisobutyrate dehydrogenase, gene mmsB (MT0775), UniProt P9WNY4, EC 1.1.1.31
  3-hydroxy-2-methylpropanoate + NAD(+) = 2-methyl-3-oxopropanoate + NADH + H(+) [RHEA:17681]
